MNXR151216: magnesium-protoporphyrin-IX 13-monomethyl ester,NADPH:oxygen oxidoreductase (hydroxylating)

Reaction: 4 H(+) + 3 O2 + 3 NADPH + Mg-protoporphyrin IX 13-monomethyl ester = 3 NADP(+) + 2,4-divinyl protochlorophyllide a + 5 H2O
Mass and charge balanced.
EC numbers: 1.14.13.81 (magnesium-protoporphyrin IX monomethyl ester (oxidative) cyclase)

The same reaction in each source database:
- KEGG R10068 (magnesium-protoporphyrin-IX 13-monomethyl ester,NADPH:oxygen oxidoreductase (hydroxylating)): Magnesium protoporphyrin monomethyl ester + 3 NADPH + 3 H+ + 3 Oxygen <=> Divinylprotochlorophyllide + 3 NADP+ + 5 H2O
